ZNF564: innate immunity interactions
Curated in InnateDB. Organism: Homo sapiens.

- ALAS1 interacts with ZNF564 (physical association). two hybrid, PMID 25416956
- TRIM23 interacts with ZNF564 (physical association). two hybrid, PMID 25416956